MNXR157617: Galactolipid galactosyltransferase(20:5(5Z,8Z,11Z,14Z,17Z)/16:3(6Z,9Z,12Z))

Reaction: 1,2-Diacyl-sn-glycerol(14:0/16:1(9Z)) (MNXM1091499) + Digalactosyl-diacylglycerol(20:5(5Z,8Z,11Z,14Z,17Z)/16:3(6Z,9Z,12Z)) (MNXM1092847) = 1,2-Diacyl-3-O-galactosyl-sn-glycerol(14:0/16:1(9Z)) (MNXM1093363) + 1,2-Diacyl-3-O-galactosyl-sn-glycerol(20:5(5Z,8Z,11Z,14Z,17Z)/16:3(6Z,9Z,12Z)) (MNXM1093380)
Not balanced or not checked.
Compounds:
- 1,2-Diacyl-sn-glycerol(14:0/16:1(9Z)) (MNXM1091499; biggM:12dgr1401619Z)
- Digalactosyl-diacylglycerol(20:5(5Z,8Z,11Z,14Z,17Z)/16:3(6Z,9Z,12Z)) (MNXM1092847; biggM:dgdg205n3163n4)
- 1,2-Diacyl-3-O-galactosyl-sn-glycerol(14:0/16:1(9Z)) (MNXM1093363; biggM:mgdg1401619Z)
- 1,2-Diacyl-3-O-galactosyl-sn-glycerol(20:5(5Z,8Z,11Z,14Z,17Z)/16:3(6Z,9Z,12Z)) (MNXM1093380; biggM:mgdg205n3163n4)

The same reaction in each source database:
- BiGG GGGT_EPA_HDTE_2_h (Galactolipid galactosyltransferase(20:5(5Z,8Z,11Z,14Z,17Z)/16:3(6Z,9Z,12Z))): 1,2-Diacyl-sn-glycerol(14:0/16:1(9Z)) + Digalactosyl-diacylglycerol(20:5(5Z,8Z,11Z,14Z,17Z)/16:3(6Z,9Z,12Z)) = 1,2-Diacyl-3-O-galactosyl-sn-glycerol(14:0/16:1(9Z)) + 1,2-Diacyl-3-O-galactosyl-sn-glycerol(20:5(5Z,8Z,11Z,14Z,17Z)/16:3(6Z,9Z,12Z))
